Cronwright2002_Glycerol_Synthesis (BioModels BIOMD0000000076)

Organism: Saccharomyces cerevisiae
Publication: PMID 12200299
Annotated as: GO:0006114, KEGG sce00561

.
.
.
SBML level 2 code generated for the JWS Online project by Jacky Snoep using PySCeS
Run this model online at http://jjj.biochem.sun.ac.za
To cite JWS Online please refer to: Olivier, B.G. and Snoep, J.L. (2004) Web-based modelling using JWS Online , Bioinformatics, 20:2143-2144
.
.
.
.
.
.
Biomodels Curation The model reproduces the flux value of "Gpp p" (rate of Glycerol synthesis) as depicted in Fig 3 of the paper. The model reproduces the flux for early exponential phase , however it can be used to reproduce the values for other phases by plugging in appropriate values for maximal rates as given in Table 1 and metabolite concentrations as given in Table 2 of the paper. The model was succesfully reproduced using Jarnac.

Compartments: Cytoplasm (size 1) GO:0005737

Species
- Glycerol 3-phosphate: symbol G3P; initial 0; CHEBI:15978; KEGG C00093
- Glycerol: symbol Gly; initial 15.1; fixed; CHEBI:17754; KEGG C00116
- DHAP: initial 0.59; fixed; CHEBI:16108; KEGG C00111

Reactions
1. Glycerol 3-phosphate dehydrogenase: DHAP <=> Glycerol 3-phosphate
   rate = compartment * Vf1 / (K1nadh * K1dhap) * (NADH * DHAP - NAD * G3P / Keq1) / ((1 + F16BP / K1f16bp + ATP / K1atp + ADP / K1adp) * (1 + NADH / K1nadh + NAD / K1nad) * (1 + DHAP / K1dhap + G3P / K1g3p))
   with Vf1 = 47 mM per minute, K1nadh = 0.023 mM, K1dhap = 0.54 mM, NADH = 1.87 mM, NAD = 1.45 mM, Keq1 = 10000, F16BP = 6.01 mM, K1f16bp = 4.8 mM, ATP = 2.37 mM, K1atp = 0.73 mM, ADP = 2.17 mM, K1adp = 2 mM, K1nad = 0.93 mM, K1g3p = 1.2 mM
   EC 1.1.1.94, KEGG R00842
2. Glycerol 3-phosphatase: Glycerol 3-phosphate <=> Glycerol
   rate = compartment * V2 * G3P / K2g3p / ((1 + G3P / K2g3p) * (1 + Phi / K2phi))
   with V2 = 53 mM per minute, K2g3p = 3.5 mM, Phi = 1 mM, K2phi = 1 mM
   EC 3.1.3.21, KEGG R00841